The Cytotoxic Amylin (Amylin) Family (TC 1.C.49)
================================================

Transporter Classification Database family. Class 1: Channels/Pores; subclass 1.C: Pore-Forming Toxins (Proteins and Peptides).

The islet amyloid polypeptide (IAPP) precursor (amylin) of mammals is secreted and processed to form channel-forming peptides. These precursor proteins are homologous to calcitonin precursors. The human amylin forms channels in lipid bilayers that are permeable to Na+, K+, Ca2+ and Cl- (Kourie and Shorthouse, 2000).

Islet amyloid polypeptide (IAPP) and insulin are copackaged and cosecreted by pancreatic islet β-cells. Non-insulin-dependent (type II) diabetes mellitus (NIDDM) is characterized by dysfunction and depletion of these β-cells. An aggregated but not necessarily fibrillar form of IAPP is toxic in cell culture, suggesting that prefibrillar oligomeric (protofibrillar) IAPP may be pathogenic. IAPP generates oligomeric species in vitro that are consumed as β-sheet-rich fibrils grow (Anguiano et al., 2002). Protofibrillar IAPP, like protofibrillar α-synuclein, which is implicated in Parkinson's disease pathogenesis, permeabilizes synthetic vesicles by a pore-like mechanism. The formation of the IAPP amyloid pore is temporally correlated to the formation of early IAPP oligomers, and its disappearance correlates to the appearance of amyloid fibrils. Neither pores nor oligomers are formed by the nonfibrillogenic rat IAPP variant. The IAPP amyloid pore may be critical to the pathogenic mechanism of NIDDM as other amyloid pores may be to Alzheimer's disease and Parkinson's disease.

The transport reaction catalyzed by amylin is:

ions (in) ions (out).